12-hydroxydodecanoic acid
Danio rerio, Comparative Toxicogenomics Database, MeSH C031263

Effects on cell and tissue processes:
- [Cadmium affects metabolic process] which results in increased abundance of 12-hydroxydodecanoic acid, in Intestines (PMID 39288879)
- [[Cadmium co-treated with [Polypropylenes results in increased abundance of Microplastics]] affects metabolic process] which results in increased abundance of 12-hydroxydodecanoic acid, in Intestines (PMID 39288879)
